Reaction: NADH + a trans-2-enoyl-[acyl-carrier protein] + 2 H(+) = Saturated-Fatty-Acyl-ACPs + NAD(+)
Mass and charge balanced.
Compounds:
- NADH (MNXM10; chebi:57945), C21H27N7O14P2, charge -2, SMILES NC(=O)C1=CN([C@@H]2O[C@H](COP(=O)([O-])OP(=O)([O-])OC[C@H]3O[C@@H](N4C=NC5=C4N=CN=C5N)[C@H](O)[C@@H]3O)[C@@H](O)[C@H]2O)C=CC1
- a trans-2-enoyl-[acyl-carrier protein] (MNXM162559; metacycM:TRANS-D2-ENOYL-ACP), C18H28N3O9PS*3, charge -1, SMILES [*]C/C=C/C(=O)SCCNC(=O)CCNC(=O)[C@H](O)C(C)(C)COP(=O)([O-])OC[C@H](N[*])C([*])=O
- H(+) (MNXM1; mnx:PROTON), H, charge 1, SMILES [H+]
- Saturated-Fatty-Acyl-ACPs (MNXM739118; seedM:cpd28167), C18H31N3O9PS*3, charge 0, SMILES [*]CCCC(=O)SCCNC(=O)CCNC(=O)[C@H](O)C(C)(C)COP(=O)([O-])OC[C@H]([NH2+][*])C([*])=O
- NAD(+) (MNXM8; chebi:57540), C21H26N7O14P2, charge -1, SMILES NC(=O)C1=CC=C[N+]([C@@H]2O[C@H](COP(=O)([O-])OP(=O)([O-])OC[C@H]3O[C@@H](N4C=NC5=C4N=CN=C5N)[C@H](O)[C@@H]3O)[C@@H](O)[C@H]2O)=C1

The same reaction in each source database:
- ModelSEED: NAD + Saturated-Fatty-Acyl-ACPs = NADH + H+ + trans-2,3-Dehydroacyl-[acyl-carrier protein]

Names: 2,3,4-saturated-fatty-acid-[acp] reductase; ENOYL-ACP-REDUCT-NADH-RXN.c; ENOYL-ACP-REDUCT-NADH-RXN.d; enoyl-[acyl-carrier-protein] reductase (NADH)
EC numbers: 1.3.1.9 (enoyl-[acyl-carrier-protein] reductase (NADH)); 1.3.1.M3
Source identifiers: ModelSEED rxn19651, ModelSEED rxn19652
MetaNetX MNXR175424
